Organism: Arabidopsis thaliana
Source: PlantRegMap (part 3 of 3)

- ATG8F (AT4G16520), Ubiquitin-like superfamily protein: ChIP-seq (seedling)
- VRN2 (AT4G16845), VEFS-Box of polycomb protein: ChIP-seq (seedling)
- AT4G17180, O-Glycosyl hydrolases family 17 protein: ChIP-seq (seedling)
- AT4G17245, RING/U-box superfamily protein: ChIP-seq (seedling)
- AT4G17470, alpha/beta-Hydrolases superfamily protein: ChIP-seq (seedling)
- AT4G17940, Tetratricopeptide repeat (TPR)-like superfamily protein: ChIP-seq (seedling)
- GOX3 (AT4G18360), Aldolase-type TIM barrel family protein: ChIP-seq (seedling)
- AT4G18670, Leucine-rich repeat (LRR) family protein: ChIP-seq (seedling)
- RLP51 (AT4G18760), receptor like protein 51: ChIP-seq (seedling)
- CYP707A1 (AT4G19230), cytochrome P450, family 707, subfamily A, polypeptide 1: ChIP-seq (seedling)
- GSO1 (AT4G20140), Leucine-rich repeat transmembrane protein kinase: ChIP-seq (seedling)
- AT4G20320, CTP synthase family protein: ChIP-seq (seedling)
- AT4G20362, ncRNA: ChIP-seq (seedling)
- AT4G20690, uncharacterized protein: ChIP-seq (seedling)
- AT4G20820, FAD-binding Berberine family protein: ChIP-seq (seedling)
- AT4G20860, FAD-binding Berberine family protein: ChIP-seq (seedling)
- TUB9 (AT4G20890), tubulin beta-9 chain: ChIP-seq (seedling)
- AT4G21020, Late embryogenesis abundant protein (LEA) family protein: ChIP-seq (seedling)
- AT4G21060, Galactosyltransferase family protein: ChIP-seq (seedling)
- ATERDJ2B (AT4G21180), DnaJ / Sec63 Brl domains-containing protein: ChIP-seq (seedling)
- AT4G21300, Tetratricopeptide repeat (TPR)-like superfamily protein: ChIP-seq (seedling)
- CRK29 (AT4G21410), cysteine-rich RLK (RECEPTOR-like protein kinase) 29: ChIP-seq (seedling)
- MIR169g (AT4G21595), ncRNA: ChIP-seq (seedling)
- MSRB7 (AT4G21830), methionine sulfoxide reductase B7: ChIP-seq (seedling)
- MSRB9 (AT4G21850), methionine sulfoxide reductase B9: ChIP-seq (seedling)
- AT4G22170, F-box protein (DUF295): ChIP-seq (seedling)
- AT4G22305, alpha/beta-Hydrolases superfamily protein: ChIP-seq (seedling)
- AT4G22310, Uncharacterized protein family (UPF0041): ChIP-seq (seedling)
- AT4G22530, S-adenosyl-L-methionine-dependent methyltransferases superfamily protein: ChIP-seq (seedling)
- AT4G22770, AT hook motif DNA-binding family protein: ChIP-seq (seedling)
- EMB1290 (AT4G23250), cysteine-rich receptor-like protein kinase 17: ChIP-seq (seedling)
- AT4G23510, Disease resistance protein (TIR-NBS-LRR class) family: ChIP-seq (seedling)
- WRKY53 (AT4G23810), WRKY family transcription factor: ChIP-seq (seedling)
- AT4G23930, Late embryogenesis abundant (LEA) hydroxyproline-rich glycoprotein family: ChIP-seq (seedling)
- FtsHi1 (AT4G23940), FtsH extracellular protease family: ChIP-seq (seedling)
- AT4G24200, Transcription elongation factor (TFIIS) family protein: ChIP-seq (seedling)
- AT4G24275, uncharacterized protein: ChIP-seq (seedling)
- AT4G24290, MAC/Perforin domain-containing protein: ChIP-seq (seedling)
- AT4G24370, uncharacterized protein: ChIP-seq (seedling)
- AT4G24380, dihydrofolate reductase: ChIP-seq (seedling)
- DIC2 (AT4G24570), dicarboxylate carrier 2: ChIP-seq (seedling)
- AT4G24590, RING finger protein: ChIP-seq (seedling)
- AT4G24610, pesticidal crystal cry8Ba protein: ChIP-seq (seedling)
- NBR1 (AT4G24690), ubiquitin-associated (UBA)/TS-N domain-containing protein / octicosapeptide/Phox/Bemp1 (PB1) domain-containing protein: ChIP-seq (seedling)
- AT4G24700, uncharacterized protein: ChIP-seq (seedling)
- AT4G24840, oligomeric golgi complex subunit-like protein: ChIP-seq (seedling)
- AMY1 (AT4G25000), alpha-amylase-like protein: ChIP-seq (seedling)
- AT4G25170, Uncharacterized conserved protein (UCP012943): ChIP-seq (seedling)
- GA20OX1 (AT4G25420), 2-oxoglutarate (2OG) and Fe(II)-dependent oxygenase superfamily protein: ChIP-seq (seedling)
- XTH14 (AT4G25820), xyloglucan endotransglucosylase/hydrolase 14: ChIP-seq (seedling)
- AT4G26240, histone-lysine N-methyltransferase: ChIP-seq (seedling)
- AT4G26380, Cysteine/Histidine-rich C1 domain family protein: ChIP-seq (seedling)
- AT4G26488, ncRNA: ChIP-seq (seedling)
- CBL3 (AT4G26570), calcineurin B-like 3: ChIP-seq (seedling)
- AT4G26770, Phosphatidate cytidylyltransferase family protein: ChIP-seq (seedling)
- AT4G27020, inositol-1,4,5-trisphosphate 5-phosphatase: ChIP-seq (seedling)
- AT4G27090, Ribosomal protein L14: ChIP-seq (seedling)
- SESA1 (AT4G27140), seed storage albumin 1: ChIP-seq (seedling)
- AT4G27270, Quinone reductase family protein: ChIP-seq (seedling)
- NARA5 (AT4G27600), pfkB-like carbohydrate kinase family protein: ChIP-seq (seedling)
- AT4G27654, uncharacterized protein: ChIP-seq (seedling)
- AT4G27660, uncharacterized protein: ChIP-seq (seedling)
- BGLU9 (AT4G27820), beta glucosidase 9: ChIP-seq (seedling)
- UBC9 (AT4G27960), ubiquitin conjugating enzyme 9: ChIP-seq (seedling)
- MYB41 (AT4G28110), myb domain protein 41: ChIP-seq (seedling)
- AT4G28260, acyl-UDP-N-acetylglucosamine O-acyltransferase: ChIP-seq (seedling)
- AT4G28440, Nucleic acid-binding, OB-fold-like protein: ChIP-seq (seedling)
- CRU3 (AT4G28520), cruciferin 3: ChIP-seq (seedling)
- ABCB24 (AT4G28620), ABC transporter of the mitochondrion 2: ChIP-seq (seedling)
- XTH26 (AT4G28850), xyloglucan endotransglucosylase/hydrolase 26: ChIP-seq (seedling)
- AT4G29000, Tesmin/TSO1-like CXC domain-containing protein: ChIP-seq (seedling)
- PRF4 (AT4G29340), profilin 4: ChIP-seq (seedling)
- AT4G29610, Cytidine/deoxycytidylate deaminase family protein: ChIP-seq (seedling)
- MTO2 (AT4G29840), Pyridoxal-5'-phosphate-dependent enzyme family protein: ChIP-seq (seedling)
- BRS1 (AT4G30610), alpha/beta-Hydrolases superfamily protein: ChIP-seq (seedling)
- AT4G30670, Putative membrane lipoprotein: ChIP-seq (seedling)
- AT4G31010, RNA-binding CRS1 / YhbY (CRM) domain-containing protein: ChIP-seq (seedling)
- AT4G31360, selenium binding protein: ChIP-seq (seedling)
- CYP83B1 (AT4G31500), cytochrome P450, family 83, subfamily B, polypeptide 1: ChIP-seq (seedling)
- AT4G31810, ATP-dependent caseinolytic (Clp) protease/crotonase family protein: ChIP-seq (seedling)
- SHS1 (AT4G32400), Mitochondrial substrate carrier family protein: ChIP-seq (seedling)
- KT5 (AT4G32500), K+ transporter 5: ChIP-seq (seedling)
- AT4G32790, Exostosin family protein: ChIP-seq (seedling)
- AUR1 (AT4G32830), ataurora1: ChIP-seq (seedling)
- APM1 (AT4G33090), aminopeptidase M1: ChIP-seq (seedling)
- ADR1-L1 (AT4G33300), ADR1-like 1: ChIP-seq (seedling)
- AT4G33400, Vacuolar import/degradation, Vid27-related protein: ChIP-seq (seedling)
- SPPL1 (AT4G33410), SIGNAL PEPTIDE PEPTIDASE-LIKE 1: ChIP-seq (seedling)
- AT4G33620, Cysteine proteinases superfamily protein: ChIP-seq (seedling)
- CER9 (AT4G34100), RING/U-box superfamily protein: ChIP-seq (seedling)
- AT4G34180, Cyclase family protein: ChIP-seq (seedling)
- AT4G34310, alpha/beta-Hydrolases superfamily protein: ChIP-seq (seedling)
- AT4G35380, SEC7-like guanine nucleotide exchange family protein: ChIP-seq (seedling)
- RHA3B (AT4G35480), RING-H2 finger A3B: ChIP-seq (seedling)
- AT4G35730, Regulator of Vps4 activity in the MVB pathway protein: ChIP-seq (seedling)
- GB2 (AT4G35860), GTP-binding 2: ChIP-seq (seedling)
- AT4G35985, Senescence/dehydration-associated protein-like protein: ChIP-seq (seedling)
- AT4G35987, S-adenosyl-L-methionine-dependent methyltransferases superfamily protein: ChIP-seq (seedling)
- AT4G36210, transmembrane/coiled-coil protein (DUF726): ChIP-seq (seedling)
- LCB1 (AT4G36480), long-chain base1: ChIP-seq (seedling)
- APP1 (AT4G36760), aminopeptidase P1: ChIP-seq (seedling)
- SPT (AT4G36930), basic helix-loop-helix (bHLH) DNA-binding superfamily protein: ChIP-seq (seedling)
- CEN2 (AT4G37010), centrin 2: ChIP-seq (seedling)
- AT4G37175, tRNA-Glu: ChIP-seq (seedling)
- AT4G37530, Peroxidase superfamily protein: ChIP-seq (seedling)
- HAT22 (AT4G37790), Homeobox-leucine zipper protein family: ChIP-seq (seedling)
- mtHsc70-1 (AT4G37910), mitochondrial heat shock protein 70-1: ChIP-seq (seedling)
- SHM1 (AT4G37930), serine transhydroxymethyltransferase 1: ChIP-seq (seedling)
- AT4G38330, hemolysin-III integral membrane-like protein: ChIP-seq (seedling)
- LAZ1 (AT4G38360), organic solute transporter ostalpha protein (DUF300): ChIP-seq (seedling)
- AT4G38545, ncRNA: ChIP-seq (seedling)
- AT4G38550, phospholipase-like protein (PEARLI 4) family protein: ChIP-seq (seedling)
- VHA-C3 (AT4G38920), vacuolar-type H[+]-ATPase C3: ChIP-seq (seedling)
- AT4G38930, Ubiquitin fusion degradation UFD1 family protein: ChIP-seq (seedling)
- AT4G39235, uncharacterized protein: ChIP-seq (seedling)
- AT4G39380, TSL-kinase interacting-like protein: ChIP-seq (seedling)
- EMB2453 (AT4G39620), Tetratricopeptide repeat (TPR)-like superfamily protein: ChIP-seq (seedling)
- PnsL4 (AT4G39710), FK506-binding protein 16-2: ChIP-seq (seedling)
- CYP79B2 (AT4G39950), cytochrome P450, family 79, subfamily B, polypeptide 2: ChIP-seq (seedling)
- AT4G40040, Histone superfamily protein: ChIP-seq (seedling)
- AT4G40080, ENTH/ANTH/VHS superfamily protein: ChIP-seq (seedling)
- AT5G01075, Glycosyl hydrolase family 35 protein: ChIP-seq (seedling)
- AT5G01420, Glutaredoxin family protein: ChIP-seq (seedling)
- APD2 (AT5G01450), RING/U-box superfamily protein: ChIP-seq (seedling)
- AT5G01460, LMBR1-like membrane protein: ChIP-seq (seedling)
- MIR2111b (AT5G02035), ncRNA: ChIP-seq (seedling)
- AT5G02050, Mitochondrial glycoprotein family protein: ChIP-seq (seedling)
- AT5G02060, Uncharacterized protein family (UPF0497): ChIP-seq (seedling)
- PCS1 (AT5G02190), Eukaryotic aspartyl protease family protein: ChIP-seq (seedling)
- ABCI20 (AT5G02270), non-intrinsic ABC protein 9: ChIP-seq (seedling)
- AT5G02460, Dof-type zinc finger DNA-binding family protein: ChIP-seq (seedling)
- AT5G02670, uncharacterized protein: ChIP-seq (seedling)
- AT5G02680, methionine-tRNA ligase: ChIP-seq (seedling)
- AT5G02830, Tetratricopeptide repeat (TPR)-like superfamily protein: ChIP-seq (seedling)
- LCL1 (AT5G02840), LHY/CCA1-like 1: ChIP-seq (seedling)
- AT5G02860, Pentatricopeptide repeat (PPR) superfamily protein: ChIP-seq (seedling)
- FLA11 (AT5G03170), FASCICLIN-like arabinogalactan-protein 11: ChIP-seq (seedling)
- AT5G03495, RNA-binding (RRM/RBD/RNP motifs) family protein: ChIP-seq (seedling)
- RABC2A (AT5G03530), RAB GTPase homolog C2A: ChIP-seq (seedling)
- AT5G03660, transcriptional activator (DUF662): ChIP-seq (seedling)
- AT5G03890, uncharacterized protein: ChIP-seq (seedling)
- AT5G03920, F-box protein: ChIP-seq (seedling)
- BHLH101 (AT5G04150), basic helix-loop-helix (bHLH) DNA-binding superfamily protein: ChIP-seq (seedling)
- AT5G04270, DHHC-type zinc finger family protein: ChIP-seq (seedling)
- AT5G04500, glycosyltransferase family protein 47: ChIP-seq (seedling)
- AT5G04885, Glycosyl hydrolase family protein: ChIP-seq (seedling)
- AT5G05210, Surfeit locus protein 6: ChIP-seq (seedling)
- AT5G05220, uncharacterized protein: ChIP-seq (seedling)
- AT5G05230, RING/U-box superfamily protein: ChIP-seq (seedling)
- AT5G05370, Cytochrome b-c1 complex, subunit 8 protein: ChIP-seq (seedling)
- AT5G05710, Pleckstrin homology (PH) domain superfamily protein: ChIP-seq (seedling)
- CYC1BAT (AT5G06150), Cyclin family protein: ChIP-seq (seedling)
- NHL3 (AT5G06320), NDR1/HIN1-like 3: ChIP-seq (seedling)
- AT5G06400, Pentatricopeptide repeat (PPR) superfamily protein: ChIP-seq (seedling)
- NF-YA10 (AT5G06510), nuclear factor Y, subunit A10: ChIP-seq (seedling)
- AT5G06570, alpha/beta-Hydrolases superfamily protein: ChIP-seq (seedling)
- Tudor1 (AT5G07350), TUDOR-SN protein 1: ChIP-seq (seedling)
- AT5G07790, uncharacterized protein: ChIP-seq (seedling)
- AT5G07860, HXXXD-type acyl-transferase family protein: ChIP-seq (seedling)
- TOM5 (AT5G08040), mitochondrial import receptor subunit TOM5-like protein: ChIP-seq (seedling)
- FTRA2 (AT5G08410), ferredoxin/thioredoxin reductase subunit A (variable subunit) 2: ChIP-seq (seedling)
- AT5G08430, SWIB/MDM2 and Plus-3 and GYF domain-containing protein: ChIP-seq (seedling)
- AT5G08580, Calcium-binding EF hand family protein: ChIP-seq (seedling)
- PDE340 (AT5G08610), P-loop containing nucleoside triphosphate hydrolases superfamily protein: ChIP-seq (seedling)
- AT5G09370, Bifunctional inhibitor/lipid-transfer protein/seed storage 2S albumin superfamily protein: ChIP-seq (seedling)
- TOC64-V (AT5G09420), translocon at the outer membrane of chloroplasts 64-V: ChIP-seq (seedling)
- DIC3 (AT5G09470), dicarboxylate carrier 3: ChIP-seq (seedling)
- ABCF2 (AT5G09930), ABC transporter family protein: ChIP-seq (seedling)
- EMP1 (AT5G10840), Endomembrane protein 70 protein family: ChIP-seq (seedling)
- AT5G11620, SWIM zinc finger family protein / mitogen-activated protein kinase kinase kinase (MAPKKK)-like protein: ChIP-seq (seedling)
- NOXY2 (AT5G11630), uncharacterized protein: ChIP-seq (seedling)
- TIM17-3 (AT5G11690), translocase inner membrane subunit 17-3: ChIP-seq (seedling)
- AT5G11770, NADH-ubiquinone oxidoreductase 20 kDa subunit: ChIP-seq (seedling)
- AT5G12150, Rho GTPase activation protein (RhoGAP) with PH domain-containing protein: ChIP-seq (seedling)
- DiT1 (AT5G12860), dicarboxylate transporter 1: ChIP-seq (seedling)
- AT5G12930, inactive rhomboid protein: ChIP-seq (seedling)
- G6PD2 (AT5G13110), glucose-6-phosphate dehydrogenase 2: ChIP-seq (seedling)
- SAG29 (AT5G13170), senescence-associated gene 29: ChIP-seq (seedling)
- NEF1 (AT5G13390), no exine formation 1: ChIP-seq (seedling)
- AAC2 (AT5G13490), ADP/ATP carrier 2: ChIP-seq (seedling)
- ABCG6 (AT5G13580), ABC-2 type transporter family protein: ChIP-seq (seedling)
- NACA3 (AT5G13850), nascent polypeptide-associated complex subunit alpha-like protein 3: ChIP-seq (seedling)
- AT5G13880, cotton fiber protein: ChIP-seq (seedling)
- AT5G14011: ChIP-seq (seedling)
- AT5G14105, uncharacterized protein: ChIP-seq (seedling)
- PHB5 (AT5G14300), prohibitin 5: ChIP-seq (seedling)
- AT5G14540, basic salivary proline-rich-like protein (DUF1421): ChIP-seq (seedling)
- P5CR (AT5G14800), pyrroline-5- carboxylate (P5C) reductase: ChIP-seq (seedling)
- HB30 (AT5G15210), homeobox protein 30: ChIP-seq (seedling)
- CLPB3 (AT5G15450), casein lytic proteinase B3: ChIP-seq (seedling)
- SEP1 (AT5G15800), K-box region and MADS-box transcription factor family protein: ChIP-seq (seedling)
- CO (AT5G15840), B-box type zinc finger protein with CCT domain-containing protein: ChIP-seq (seedling)
- AT5G15845, ncRNA: ChIP-seq (seedling)
- KIN1 (AT5G15960), stress-responsive protein (KIN1) / stress-induced protein (KIN1): ChIP-seq (seedling)
- AT5G16060, Cytochrome c oxidase biogenesis protein Cmc1-like protein: ChIP-seq (seedling)
- AT5G16090, RAD23 UV excision repair family protein: ChIP-seq (seedling)
- TIC40 (AT5G16620), hydroxyproline-rich glycoprotein family protein: ChIP-seq (seedling)
- TOZ (AT5G16750), Transducin family protein / WD-40 repeat family protein: ChIP-seq (seedling)
- ITPK1 (AT5G16760), Inositol 1,3,4-trisphosphate 5/6-kinase family protein: ChIP-seq (seedling)
- AT5G16990, Zinc-binding dehydrogenase family protein: ChIP-seq (seedling)
- AT5G17160, aspartic/glutamic acid-rich protein: ChIP-seq (seedling)
- AT5G18190, Protein kinase family protein: ChIP-seq (seedling)
- AT5G18200, putative galactose-1-phosphate uridyltransferase: ChIP-seq (seedling)
- AT5G18380, Ribosomal protein S5 domain 2-like superfamily protein: ChIP-seq (seedling)
- AT5G19490, Histone superfamily protein: ChIP-seq (seedling)
- AT5G19730, Pectin lyase-like superfamily protein: ChIP-seq (seedling)
- AT5G19850, alpha/beta-Hydrolases superfamily protein: ChIP-seq (seedling)
- AT5G19930, integral membrane protein (Protein of unknown function DUF92, transmembrane): ChIP-seq (seedling)
- GONST4 (AT5G19980), golgi nucleotide sugar transporter 4: ChIP-seq (seedling)
- RAN-1 (AT5G20010), RAS-related nuclear protein-1: ChIP-seq (seedling)
- AT5G20100, plant/protein: ChIP-seq (seedling)
- AT5G22450, spectrin beta chain, brain: ChIP-seq (seedling)
- AT5G22460, alpha/beta-Hydrolases superfamily protein: ChIP-seq (seedling)
- AT5G22608, uncharacterized protein: ChIP-seq (seedling)
- AT5G23200, C5orf35: ChIP-seq (seedling)
- AT5G23370, GRAM domain-containing protein / ABA-responsive protein-like protein: ChIP-seq (seedling)
- LCB2 (AT5G23670), long chain base2: ChIP-seq (seedling)
- AT5G23760, Copper transport protein family: ChIP-seq (seedling)
- AT5G23820, MD-2-related lipid recognition domain-containing protein: ChIP-seq (seedling)
- AGP41 (AT5G24105), arabinogalactan protein 41: ChIP-seq (seedling)
- SQP2 (AT5G24140), squalene monooxygenase 2: ChIP-seq (seedling)
- AT5G24390, Ypt/Rab-GAP domain of gyp1p superfamily protein: ChIP-seq (seedling)
- AT5G24610, cyclic AMP-responsive element-binding protein: ChIP-seq (seedling)
- AT5G24940, Protein phosphatase 2C family protein: ChIP-seq (seedling)
- AT5G25430, HCO3- transporter family: ChIP-seq (seedling)
- AT5G25520, SPOC domain / Transcription elongation factor S-II protein: ChIP-seq (seedling)
- CID6 (AT5G25540), CTC-interacting domain 6: ChIP-seq (seedling)
- IAA28 (AT5G25890), indole-3-acetic acid inducible 28: ChIP-seq (seedling)
- AT5G26010, Protein phosphatase 2C family protein: ChIP-seq (seedling)
- AT5G26200, Mitochondrial substrate carrier family protein: ChIP-seq (seedling)
- CLC-D (AT5G26240), chloride channel D: ChIP-seq (seedling)
- AT5G26692, Putative membrane lipoprotein: ChIP-seq (seedling)
- SYP41 (AT5G26980), syntaxin of plants 41: ChIP-seq (seedling)
- AT5G26990, Drought-responsive family protein: ChIP-seq (seedling)
- AT5G27730, heparan-alpha-glucosaminide N-acetyltransferase-like protein (DUF1624): ChIP-seq (seedling)
- TOPP8 (AT5G27840), Calcineurin-like metallo-phosphoesterase superfamily protein: ChIP-seq (seedling)
- AT5G28160, Galactose oxidase/kelch repeat superfamily protein: ChIP-seq (seedling)
- AT5G33390, glycine-rich protein: ChIP-seq (seedling)
- PTM (AT5G35210), PHD type transcription factor with transmembrane domain protein (PTM): ChIP-seq (seedling)
- AT5G36160, Tyrosine transaminase family protein: ChIP-seq (seedling)
- AT5G36925, uncharacterized protein: ChIP-seq (seedling)
- AT5G37070, hypothetical protein (Protein of unknown function, DUF538): ChIP-seq (seedling)
- AT5G37340, ZPR1 zinc-finger domain protein: ChIP-seq (seedling)
- AT5G37350, Serine/threonine-protein kinase Rio1: ChIP-seq (seedling)
- AT5G38240, Protein kinase family protein: ChIP-seq (seedling)
- RBCS3B (AT5G38410), Ribulose bisphosphate carboxylase (small chain) family protein: ChIP-seq (seedling)
- RBCS2B (AT5G38420), Ribulose bisphosphate carboxylase (small chain) family protein: ChIP-seq (seedling)
- AT5G38640, NagB/RpiA/CoA transferase-like superfamily protein: ChIP-seq (seedling)
- AT5G38830, Cysteinyl-tRNA synthetase, class Ia family protein: ChIP-seq (seedling)
- ABCB27 (AT5G39040), transporter associated with antigen processing protein 2: ChIP-seq (seedling)
- EDL2 (AT5G39360), EID1-like 2: ChIP-seq (seedling)
- AT5G39520, hypothetical protein (DUF1997): ChIP-seq (seedling)
- AT5G39580, Peroxidase superfamily protein: ChIP-seq (seedling)
- DAU2 (AT5G39650), transmembrane protein, putative (DUF679): ChIP-seq (seedling)
- AIG2L (AT5G39720), avirulence induced protein 2 like protein: ChIP-seq (seedling)
- HB23 (AT5G39760), homeobox protein 23: ChIP-seq (seedling)
- AT5G40150, Peroxidase superfamily protein: ChIP-seq (seedling)
- AT5G40790, uncharacterized protein: ChIP-seq (seedling)
- AT5G40810, Cytochrome C1 family: ChIP-seq (seedling)
- AT5G41550, Disease resistance protein (TIR-NBS-LRR class) family: ChIP-seq (seedling)
- CHX18 (AT5G41610), cation/H+ exchanger 18: ChIP-seq (seedling)
- AT5G41970, Metal-dependent protein hydrolase: ChIP-seq (seedling)
- AT5G42060, DEK, chromatin associated protein: ChIP-seq (seedling)
- AT5G42510, Disease resistance-responsive (dirigent-like protein) family protein: ChIP-seq (seedling)
- AT5G42610, calcium uniporter (DUF607): ChIP-seq (seedling)
- AT5G43030, Cysteine/Histidine-rich C1 domain family protein: ChIP-seq (seedling)
- ZF3 (AT5G43170), zinc-finger protein 3: ChIP-seq (seedling)
- AT5G43260, chaperone protein dnaJ-like protein: ChIP-seq (seedling)
- AT5G43403, ncRNA: ChIP-seq (seedling)
- AT5G43870, auxin canalization protein (DUF828): ChIP-seq (seedling)
- AT5G44080, Basic-leucine zipper (bZIP) transcription factor family protein: ChIP-seq (seedling)
- AT5G44680, DNA glycosylase superfamily protein: ChIP-seq (seedling)
- DSS1(V) (AT5G45010), DSS1 homolog on chromosome V: ChIP-seq (seedling)
- AT5G45020, Glutathione S-transferase family protein: ChIP-seq (seedling)
- RRS1 (AT5G45260), Disease resistance protein (TIR-NBS-LRR class): ChIP-seq (seedling)
- AT5G45350, proline-rich family protein: ChIP-seq (seedling)
- CLPP4 (AT5G45390), CLP protease P4: ChIP-seq (seedling)
- AT5G45410, zinc finger B-box protein: ChIP-seq (seedling)
- AT5G46040, Major facilitator superfamily protein: ChIP-seq (seedling)
- AT5G46840, RNA-binding (RRM/RBD/RNP motifs) family protein: ChIP-seq (seedling)
- TIP2;3 (AT5G47450), tonoplast intrinsic protein 2;3: ChIP-seq (seedling)
- NUDT2 (AT5G47650), nudix hydrolase homolog 2: ChIP-seq (seedling)
- PGLP2 (AT5G47760), 2-phosphoglycolate phosphatase 2: ChIP-seq (seedling)
- CYP705A5 (AT5G47990), cytochrome P450, family 705, subfamily A, polypeptide 5: ChIP-seq (seedling)
- MET18 (AT5G48120), ARM repeat superfamily protein: ChIP-seq (seedling)
- ATGLR1.2 (AT5G48400), Glutamate receptor family protein: ChIP-seq (seedling)
- AT5G48480, Lactoylglutathione lyase / glyoxalase I family protein: ChIP-seq (seedling)
- AT5G48660, B-cell receptor-associated protein 31-like protein: ChIP-seq (seedling)
- AT5G48830, phosphoglycolate phosphatase: ChIP-seq (seedling)
- ATSDI1 (AT5G48850), Tetratricopeptide repeat (TPR)-like superfamily protein: ChIP-seq (seedling)
- GEX2 (AT5G49150), gamete expressed 2: ChIP-seq (seedling)
- AT5G49152, ncRNA: ChIP-seq (seedling)
- AT5G49170, uncharacterized protein: ChIP-seq (seedling)
- AT5G50140, Ankyrin repeat family protein: ChIP-seq (seedling)
- FUM2 (AT5G50950), FUMARASE 2: ChIP-seq (seedling)
- RHD2 (AT5G51060), NADPH/respiratory burst oxidase protein D: ChIP-seq (seedling)
- AT5G51130, S-adenosyl-L-methionine-dependent methyltransferases superfamily protein: ChIP-seq (seedling)
- OLEO3 (AT5G51210), oleosin3: ChIP-seq (seedling)
- AHG1 (AT5G51760), Protein phosphatase 2C family protein: ChIP-seq (seedling)
- AT5G51790, basic helix-loop-helix (bHLH) DNA-binding superfamily protein: ChIP-seq (seedling)
- GA20OX2 (AT5G51810), gibberellin 20 oxidase 2: ChIP-seq (seedling)
- AT5G52180, transmembrane protein 161AB protein: ChIP-seq (seedling)
- GB1 (AT5G52210), GTP-binding protein 1: ChIP-seq (seedling)
- AT5G52495, tRNA-Leu: ChIP-seq (seedling)
- AT5G52750, Heavy metal transport/detoxification superfamily protein: ChIP-seq (seedling)
- MIR870 (AT5G52797), ncRNA: ChIP-seq (seedling)
- AT5G52800, DNA primase: ChIP-seq (seedling)
- BOB1 (AT5G53400), HSP20-like chaperones superfamily protein: ChIP-seq (seedling)
- CB5-E (AT5G53560), cytochrome B5 isoform E: ChIP-seq (seedling)
- AT5G53750, CBS domain-containing protein: ChIP-seq (seedling)
- AT5G53880, uncharacterized protein: ChIP-seq (seedling)
- AT5G53910, RING/U-box superfamily protein: ChIP-seq (seedling)
- AT5G53990, UDP-Glycosyltransferase superfamily protein: ChIP-seq (seedling)
- AT5G54030, Cysteine/Histidine-rich C1 domain family protein: ChIP-seq (seedling)
- U3D (AT5G54075), ncRNA: ChIP-seq (seedling)
- MAMI (AT5G54110), membrane-associated mannitol-induced: ChIP-seq (seedling)
- AT5G54540, Uncharacterized conserved protein (UCP012943): ChIP-seq (seedling)
- TSB1 (AT5G54810), tryptophan synthase beta-subunit 1: ChIP-seq (seedling)
- SGP1 (AT5G54840), Ras-related small GTP-binding family protein: ChIP-seq (seedling)
- PDC2 (AT5G54960), pyruvate decarboxylase-2: ChIP-seq (seedling)
- AT5G55135, uncharacterized protein: ChIP-seq (seedling)
- RAN3 (AT5G55190), RAN GTPase 3: ChIP-seq (seedling)
- CRR21 (AT5G55740), Tetratricopeptide repeat (TPR)-like superfamily protein: ChIP-seq (seedling)
- AT5G55950, Nucleotide/sugar transporter family protein: ChIP-seq (seedling)
- AT5G56220, P-loop containing nucleoside triphosphate hydrolases superfamily protein: ChIP-seq (seedling)
- AT5G56350, Pyruvate kinase family protein: ChIP-seq (seedling)
- Cpn60beta3 (AT5G56500), TCP-1/cpn60 chaperonin family protein: ChIP-seq (seedling)
- PRF3 (AT5G56600), profilin: ChIP-seq (seedling)
- AT5G56730, Insulinase (Peptidase family M16) protein: ChIP-seq (seedling)
- AT5G56990, proteinase inhibitor I25, cystatin, motif protein: ChIP-seq (seedling)
- AT5G57150, basic helix-loop-helix (bHLH) DNA-binding superfamily protein: ChIP-seq (seedling)
- AT5G57410, Afadin/alpha-actinin-binding protein: ChIP-seq (seedling)
- AT5G57580, Calmodulin-binding protein: ChIP-seq (seedling)
- AT5G57830, zein-binding protein (Protein of unknown function, DUF593): ChIP-seq (seedling)
- AT5G57960, GTP-binding protein, HflX: ChIP-seq (seedling)
- AT5G57970, DNA glycosylase superfamily protein: ChIP-seq (seedling)
- EXO70B1 (AT5G58430), exocyst subunit exo70 family protein B1: ChIP-seq (seedling)
- EOL2 (AT5G58550), ETO1-like 2: ChIP-seq (seedling)
- ftsh9 (AT5G58870), FTSH protease 9: ChIP-seq (seedling)
- AT5G58950, Protein kinase superfamily protein: ChIP-seq (seedling)
- AT5G59690, Histone superfamily protein: ChIP-seq (seedling)
- RIBA3 (AT5G59750), monofunctional riboflavin biosynthesis protein RIBA 3: ChIP-seq (seedling)
- AT5G59840, Ras-related small GTP-binding family protein: ChIP-seq (seedling)
- TET4 (AT5G60220), tetraspanin4: ChIP-seq (seedling)
- AT5G60250, zinc finger (C3HC4-type RING finger) family protein: ChIP-seq (seedling)
- SIZ1 (AT5G60410), DNA-binding protein with MIZ/SP-RING zinc finger, PHD-finger and SAP domain-containing protein: ChIP-seq (seedling)
- AT5G60430, antiporter/ drug transporter: ChIP-seq (seedling)
- AT5G60460, Preprotein translocase Sec, Sec61-beta subunit protein: ChIP-seq (seedling)
- HDA18 (AT5G61070), histone deacetylase of the RPD3/HDA1 superfamily 18: ChIP-seq (seedling)
- AT5G61220, LYR family of Fe/S cluster biogenesis protein: ChIP-seq (seedling)
- AT5G61610, Oleosin family protein: ChIP-seq (seedling)
- LFY (AT5G61850), floral meristem identity control protein LEAFY (LFY): ChIP-seq (seedling)
- AT5G62820, Uncharacterized protein family (UPF0497): ChIP-seq (seedling)
- AT5G63080, 2-oxoglutarate (2OG) and Fe(II)-dependent oxygenase superfamily protein: ChIP-seq (seedling)
- AT5G63085, Plant thionin family protein: ChIP-seq (seedling)
- AT5G63370, Protein kinase superfamily protein: ChIP-seq (seedling)
- ADK1 (AT5G63400), dual specificity kinase 1: ChIP-seq (seedling)
- AT5G63410, Leucine-rich repeat protein kinase family protein: ChIP-seq (seedling)
- AT5G63440, hypothetical protein (DUF167): ChIP-seq (seedling)
- AT5G63480, mediator of RNA polymerase II transcription subunit: ChIP-seq (seedling)
- XYP1 (AT5G64080), Bifunctional inhibitor/lipid-transfer protein/seed storage 2S albumin superfamily protein: ChIP-seq (seedling)
- RPN5B (AT5G64760), regulatory particle non-ATPase subunit 5B: ChIP-seq (seedling)
- CGR3 (AT5G65810), uncharacterized protein: ChIP-seq (seedling)
- AT5G65850, F-box and associated interaction domains-containing protein: ChIP-seq (seedling)
- CHY1 (AT5G65940), beta-hydroxyisobutyryl-CoA hydrolase 1: ChIP-seq (seedling)
- AT5G66070, RING/U-box superfamily protein: ChIP-seq (seedling)
- AT5G66090, cell wall integrity/stress response component: ChIP-seq (seedling)
- ATRAD17 (AT5G66130), RADIATION SENSITIVE 17: ChIP-seq (seedling)
- AT5G66290, uncharacterized protein: ChIP-seq (seedling)
- SHI (AT5G66350), Lateral root primordium (LRP) protein-like protein: ChIP-seq (seedling)
- RAB18 (AT5G66400), Dehydrin family protein: ChIP-seq (seedling)
- GAMMA CA3 (AT5G66510), gamma carbonic anhydrase 3: ChIP-seq (seedling)
- AT5G66520, Tetratricopeptide repeat (TPR)-like superfamily protein: ChIP-seq (seedling)
- DAR6 (AT5G66620), DA1-related protein 6: ChIP-seq (seedling)
- AT5G66755, tRNA-Glu: ChIP-seq (seedling)
- SDH1-1 (AT5G66760), succinate dehydrogenase 1-1: ChIP-seq (seedling)
- AT5G67020, uncharacterized protein: ChIP-seq (seedling)
- ALC (AT5G67110), basic helix-loop-helix (bHLH) DNA-binding superfamily protein: ChIP-seq (seedling)

Regulon: GBF2 regulon
Regulator gene: AT4G01120, G-box binding factor 2
